Sco-GEM: Lysine metabolism
Organism: Streptomyces coelicolor A3(2)
7 reactions and 22 genes.
The model file names no subsystems; reactions are grouped by the subsystem or pathway that their identifiers have in BiGG, VMH, KEGG or MetaCyc, so a group may be only a fragment of its pathway.

reaction | equation | compartment | EC | gene rule | PMID
alpha-aminoadipate aminotransferase;L-2-aminoadipate aminotransferase;2-aminoadipate-2-oxoglutarate aminotransferase | L-2-aminoadipate + 2-Oxoglutarate <-> 2-Oxoadipate + L-Glutamate | cytoplasm | 2.6.1.39 | G_SCO3306 or G_SCO1417 | -
2-Oxoadipate:lipoamde 2-oxidoreductase(decarboxylating and acceptor-succinylating) | 2-Oxoadipate + CoA + NAD+ -> CO2 + Glutaryl-CoA + NADH | cytoplasm | 1.2.4.2, 1.8.1.4, 2.3.1.61 | kgd and (SCO2181 or SC4B10.24c or SCO1268) and (SCM1.17c or SCO2180 or SCK13.11) | -
glutaryl-CoA dehydrogenase (citosol) | FAD + Glutaryl-CoA + H+ <-> Crotonoyl-CoA + CO2 + FADH2 | cytoplasm | 1.3.8.6 | 2SCI34.03c | -
5-aminopentanoate:2-oxoglutarate aminotransferase | 5-Aminopentanoate + 2-Oxoglutarate <-> L-Glutamate + 5-Oxopentanoate | cytoplasm | 2.6.1.48 | - | -
glutarate-semialdehyde:NAD+ oxidoreductase | H2O + NAD+ + 5-Oxopentanoate -> Glutarate + 2 H+ + NADH | cytoplasm | 1.2.1.20 | gabD1 or SCI35.34c or SCI30A.27c or SCE9.27c or SCE65.22 or gabD2 or SCO5666 or SC5H4.03 or G_SCO6441 or G_SCO6793 or SCO7035 or G_SCO7139 | -
Cadaverine aminotranferase | 1,5-Diaminopentane + 2-Oxoglutarate -> L-Glutamate + H2O + H+ + Piperideine | cytoplasm | - | - | -
Piperideine dehydrogenase | 2 H2O + NAD+ + Piperideine -> 5-Aminopentanoate + H+ + NADH | cytoplasm | 1.5.1 | - | -

Genes: kgd, SCO2181, SC4B10.24c, SCO1268, SCM1.17c, SCO2180, SCK13.11, G_SCO3306, G_SCO1417, 2SCI34.03c, gabD1, SCI35.34c, SCI30A.27c, SCE9.27c, SCE65.22, gabD2, SCO5666, SC5H4.03, G_SCO6441, G_SCO6793, SCO7035, G_SCO7139